Characterised fungal biosynthetic genes: phaeospelide A (FunBGCs)

Organism: Arthrinium phaeospermum Kemushi-1

Genes, in cluster order
- apmlB (BBJ21456.1; 307 aa, +): thioesterase ApmlB

References: PMID 31180682